Organism: Chlamydia caviae (strain ATCC VR-813 / DSM 19441 / 03DC25 / GPIC) (Chlamydophila caviae)

Sub-pathway: protoheme from protoporphyrin-IX
Step 1 of 1: Ferrochelatase, gene hemH (CCA_00137), UniProt Q824K8, EC 4.98.1.1
  heme b + 2 H(+) = protoporphyrin IX + Fe(2+) [RHEA:22584]
  Location: Cytoplasm
  Function: Catalyzes the ferrous insertion into protoporphyrin IX.
  Evidence for the pathway: by sequence model

Pathway: protoheme biosynthesis (porphyrin-containing compound metabolism) in Chlamydia caviae (strain ATCC VR-813 / DSM 19441 / 03DC25 / GPIC) (Chlamydophila caviae).
